hsa-miR-6811-3p
Homo sapiens, miRTarBase

Content: experimentally tested microRNA to target interactions; genes are those of the organism named

Weak evidence from HITS-CLIP, PMID 19536157 (5):
- C1D (C1D nuclear receptor corepressor)
- CPT1A (carnitine palmitoyltransferase 1A)
- LRRC10 (leucine rich repeat containing 10)
- SLC35F6 (solute carrier family 35 member F6)
- YTHDC1 (YTH N6-methyladenosine RNA binding protein C1)

Weak evidence from HITS-CLIP, PMID 21572407 (1):
- IGF2BP1 (insulin like growth factor 2 mRNA binding protein 1)

Weak evidence from HITS-CLIP, PMID 23313552 (32):
- ADIPOQ (adiponectin, C1Q and collagen domain containing)
- ALDH6A1 (aldehyde dehydrogenase 6 family member A1)
- COX6B1 (cytochrome c oxidase subunit 6B1)
- EXOSC2 (exosome component 2)
- GABPB1 (GA binding protein transcription factor subunit beta 1)
- GARIN1A (golgi associated RAB2 interactor 1A)
- KIAA1328 (KIAA1328)
- MANSC1 (MANSC domain containing 1)
- NANOS1 (nanos C2HC-type zinc finger 1)
- NCMAP (non-compact myelin associated protein)
- NT5C2 (5'-nucleotidase, cytosolic II)
- NUDT7 (nudix hydrolase 7)
- OTUD7B (OTU deubiquitinase 7B)
- PDE6A (phosphodiesterase 6A)
- PER2 (period circadian regulator 2)
- PIGP (phosphatidylinositol glycan anchor biosynthesis class P)
- PRKCA (protein kinase C alpha)
- PSMC4 (proteasome 26S subunit, ATPase 4)
- RAB13 (RAB13, member RAS oncogene family)
- RAB30 (RAB30, member RAS oncogene family)
- RAD51 (RAD51 recombinase)
- SIT1 (signaling threshold regulating transmembrane adaptor 1)
- SLC1A5 (solute carrier family 1 member 5)
- SLC2A1 (solute carrier family 2 member 1)
- SPAST (spastin)
- STX16 (syntaxin 16)
- TACO1 (translational activator of cytochrome c oxidase I)
- TAX1BP3 (Tax1 binding protein 3)
- UBQLN1 (ubiquilin 1)
- ZNF154 (zinc finger protein 154)
- ZNF17 (zinc finger protein 17)
- ZNF681 (zinc finger protein 681)

Weak evidence from HITS-CLIP, PMID 23706177 (1):
- BLOC1S3 (biogenesis of lysosomal organelles complex 1 subunit 3)

Weak evidence from HITS-CLIP, PMID 23824327 (111):
- AGO3 (argonaute RISC catalytic component 3)
- AKAP5 (A-kinase anchoring protein 5)
- ANAPC16 (anaphase promoting complex subunit 16)
- ANKRD42 (ankyrin repeat domain 42)
- ARSK (arylsulfatase family member K)
- BAG2 (BAG cochaperone 2)
- CAPN7 (calpain 7)
- CASS4 (Cas scaffold protein family member 4)
- CBS (cystathionine beta-synthase)
- CEP57L1 (centrosomal protein 57 like 1)
- COL8A1 (collagen type VIII alpha 1 chain)
- CPE (carboxypeptidase E)
- CTBS (chitobiase)
- CYP20A1 (cytochrome P450 family 20 subfamily A member 1)
- CYP51A1 (cytochrome P450 family 51 subfamily A member 1)
- DENND6B (DENN domain containing 6B)
- DNAL1 (dynein axonemal light chain 1)
- DTD2 (D-aminoacyl-tRNA deacylase 2)
- EHD2 (EH domain containing 2)
- EMC2 (ER membrane protein complex subunit 2)
- EMC3 (ER membrane protein complex subunit 3)
- EMP2 (epithelial membrane protein 2)
- FBXO36 (F-box protein 36)
- FRRS1 (ferric chelate reductase 1)
- FUS (FUS DNA/RNA binding protein)
- GALNT2 (polypeptide N-acetylgalactosaminyltransferase 2)
- GINM1 (glycosylated integral membrane protein 1)
- GJD3 (gap junction protein delta 3)
- GPC4 (glypican 4)
- GREB1 (growth regulating estrogen receptor binding 1)
- HAUS5 (HAUS augmin like complex subunit 5)
- HECTD3 (HECT domain E3 ubiquitin protein ligase 3)
- HSPA14 (heat shock protein family A (Hsp70) member 14)
- HSPA2 (heat shock protein family A (Hsp70) member 2)
- IFT54 (intraflagellar transport 54)
- IGF1 (insulin like growth factor 1)
- INAVA (innate immunity activator)
- KCNE4 (potassium voltage-gated channel subfamily E regulatory subunit 4)
- KIF1C (kinesin family member 1C)
- KLHL21 (kelch like family member 21)
- KLLN (killin, p53 regulated DNA replication inhibitor)
- KLRD1 (killer cell lectin like receptor D1)
- LIPC (lipase C, hepatic type)
- MBD3 (methyl-CpG binding domain protein 3)
- MED16 (mediator complex subunit 16)
- MED28 (mediator complex subunit 28)
- METTL27 (methyltransferase like 27)
- MLH1 (mutL homolog 1)
- MOB1A (MOB kinase activator 1A)
- NCBP3 (nuclear cap binding subunit 3)
- NCKIPSD (NCK interacting protein with SH3 domain)
- NDUFA7 (NADH:ubiquinone oxidoreductase subunit A7)
- NECAB3 (N-terminal EF-hand calcium binding protein 3)
- NICN1 (nicolin 1, tubulin polyglutamylase complex subunit)
- NMNAT1 (nicotinamide nucleotide adenylyltransferase 1)
- NUDCD2 (NudC domain containing 2)
- NUP155 (nucleoporin 155)
- OLFML2A (olfactomedin like 2A)
- PAFAH1B2 (platelet activating factor acetylhydrolase 1b catalytic subunit 2)
- PCBD2 (pterin-4 alpha-carbinolamine dehydratase 2)
- PDE12 (phosphodiesterase 12)
- PDE6B (phosphodiesterase 6B)
- PDP2 (pyruvate dehydrogenase phosphatase catalytic subunit 2)
- PEX2 (peroxisomal biogenesis factor 2)
- PLEKHH1 (pleckstrin homology, MyTH4 and FERM domain containing H1)
- POPDC2 (popeye domain cAMP effector 2)
- PPTC7 (protein phosphatase targeting COQ7)
- PRECSIT (p53 regulated carcinoma associated Stat3 activating long intergenic non-protein coding transcript)
- PRICKLE1 (prickle planar cell polarity protein 1)
- PTDSS2 (phosphatidylserine synthase 2)
- RAET1E (retinoic acid early transcript 1E)
- RBBP9 (RB binding protein 9, serine hydrolase)
- RBMS2 (RNA binding motif single stranded interacting protein 2)
- RD3 (RD3 regulator of GUCY2D)
- RDH10 (retinol dehydrogenase 10)
- RPL7L1 (ribosomal protein L7 like 1)
- SCUBE3 (signal peptide, CUB domain and EGF like domain containing 3)
- SH3BP2 (SH3 domain binding protein 2)
- SHROOM3 (shroom family member 3)
- SIX5 (SIX homeobox 5)
- SLC38A7 (solute carrier family 38 member 7)
- SNAPC3 (small nuclear RNA activating complex polypeptide 3)
- SORD (sorbitol dehydrogenase)
- SPC24 (SPC24 component of NDC80 kinetochore complex)
- SRP19 (signal recognition particle 19)
- STK4 (serine/threonine kinase 4)
- STRIP2 (striatin interacting protein 2)
- STX4 (syntaxin 4)
- SVIP (small VCP interacting protein)
- SYNJ2 (synaptojanin 2)
- TAF8 (TATA-box binding protein associated factor 8)
- TBL2 (transducin beta like 2)
- TMEM185B (transmembrane protein 185B)
- TMEM192 (transmembrane protein 192)
- TMEM216 (transmembrane protein 216)
- TOX4 (TOX high mobility group box family member 4)
- TRAF3IP2 (TRAF3 interacting protein 2)
- TTC28 (tetratricopeptide repeat domain 28)
- ULK2 (unc-51 like autophagy activating kinase 2)
- VPS8 (VPS8 subunit of CORVET complex)
- WDR55 (WD repeat domain 55)
- ZBTB3 (zinc finger and BTB domain containing 3)
- ZC3H12B (zinc finger CCCH-type containing 12B)
- ZC3HAV1L (ZC3HAV1 like)
- ZFP62 (ZFP62 zinc finger protein)
- ZFYVE9 (zinc finger FYVE-type containing 9)
- ZNF284 (zinc finger protein 284)
- ZNF490 (zinc finger protein 490)
- ZNF556 (zinc finger protein 556)
- ZNF716 (zinc finger protein 716)
- ZNF770 (zinc finger protein 770)

Weak evidence from HITS-CLIP, PMID 27418678 (2):
- KCNJ5 (potassium inwardly rectifying channel subfamily J member 5)
- INHBA (inhibin subunit beta A)

Weak evidence from HITS-CLIP, PMID 28735896 (2):
ECE1, ADCY5

Weak evidence from PAR-CLIP, PMID 20371350 (3):
MRPL17, YEATS4, FEM1C

Weak evidence from PAR-CLIP, PMID 21572407 (2):
C18orf32, FOSL2

Weak evidence from PAR-CLIP, PMID 22012620 (4):
CCR2, FOXK2, PSAPL1, SMOC1

Weak evidence from PAR-CLIP, PMID 23446348 (5):
- AVL9 (AVL9 cell migration associated)
- ISCA2 (iron-sulfur cluster assembly 2)
- MON1B (MON1 vesicular trafficking associated B)
- HNRNPF (heterogeneous nuclear ribonucleoprotein F)
- PPP1R15B (protein phosphatase 1 regulatory subunit 15B)

Weak evidence from PAR-CLIP, PMID 23592263 (8):
UBE2B APOL6 TBXA2R PHAX EFHD2 SCD YRDC M6PR

Weak evidence from PAR-CLIP, PMID 24398324 (1):
SEMA4C

Weak evidence from PAR-CLIP, PMID 26701625 (4):
PPIB RPL13A UNC5B ZNF175

Weak evidence from PAR-CLIP, PMID 27292025 (1):
ZNF394
